Pathway: riboflavin biosynthesis
Organism: Escherichia coli (strain K12 / MC4100 / BW2952)

Class: Cofactor biosynthesis

Sub-pathway: 2-hydroxy-3-oxobutyl phosphate from D-ribulose 5-phosphate
Step 1 of 1: 3,4-dihydroxy-2-butanone 4-phosphate synthase, gene ribB (BWG_2753), UniProt C4ZQV9, EC 4.1.99.12
  D-ribulose 5-phosphate = (2S)-2-hydroxy-3-oxobutyl phosphate + formate + H(+) [RHEA:18457]
  Cofactors: Mg(2+), Mn(2+)
  Evidence for the pathway: by sequence model

Sub-pathway: 5-amino-6-(D-ribitylamino)uracil from GTP
Step 1 of 4: GTP cyclohydrolase-2, gene ribA (BWG_1108), UniProt C4ZTX2, EC 3.5.4.25
  GTP + 4 H2O = 2,5-diamino-6-hydroxy-4-(5-phosphoribosylamino)-pyrimidine + formate + 2 phosphate + 3 H(+) [RHEA:23704]
  Cofactors: Zn(2+)
  Evidence for the pathway: by sequence model

Sub-pathway: riboflavin from 2-hydroxy-3-oxobutyl phosphate and 5-amino-6-(D-ribitylamino)uracil
Step 1 of 2: 6,7-dimethyl-8-ribityllumazine synthase, gene ribH (BWG_0297), UniProt C4ZTH2, EC 2.5.1.78
  (2S)-2-hydroxy-3-oxobutyl phosphate + 5-amino-6-(D-ribitylamino)uracil = 6,7-dimethyl-8-(1-D-ribityl)lumazine + phosphate + 2 H2O + H(+) [RHEA:26152]
  Evidence for the pathway: by sequence model
